MNXR122411: ABC-type quaternary amine transporter

Reaction: H(+) [side 1] + ADP [side 1] + an amine [side 1] + phosphate [side 1] = ATP [side 1] + an amine [side 2] + H2O [side 1]
Mass and charge balanced. Transport between compartments.
Compounds:
- H(+) (MNXM1; mnx:PROTON), H, charge 1, SMILES [H+]
- ADP (MNXM40333; chebi:456216), C10H12N5O10P2, charge -3, SMILES NC1=NC=NC2=C1N=CN2[C@@H]1O[C@H](COP(=O)([O-])OP(=O)([O-])[O-])[C@@H](O)[C@H]1O
- an amine (MNXM735855; metacycM:All-Amines), N*4, charge 1, SMILES [*][N+]([*])([*])[*]
- phosphate (MNXM9; chebi:43474), HO4P, charge -2, SMILES [H]OP(=O)([O-])[O-]
- ATP (MNXM3; chebi:30616), C10H12N5O13P3, charge -4, SMILES NC1=NC=NC2=C1N=CN2[C@@H]1O[C@H](COP(=O)([O-])OP(=O)([O-])OP(=O)([O-])[O-])[C@@H](O)[C@H]1O
- H2O (WATER; mnx:WATER), H2O, charge 0, SMILES [H]O[H]
EC numbers: 7.6.2.9 (ABC-type quaternary amine transporter)

The same reaction in each source database:
- MetaCyc RXN-8638: a quaternary ammonium compound [outside] + H2O [inside] + ATP [inside] => a quaternary ammonium compound [inside] + phosphate [inside] + ADP [inside] + H+ [inside]
